anthocyanidin 3-malylglucoside biosynthesis (acyl-glucose dependent)

Source: MetaCyc pathway diagram

Identifier: PWY-7261

Processes:
1. pelargonidin-3-O-β-D-glucoside + 1-O-malyl-β-D-glucose + H+ => D-glucopyranose + pelargonidin 3-O-(6"-O-malyl-β-D-glucoside)
   catalysed by: anthocyanidin 3-O-glucoside-6"-O-malyltransferase
2. cyanidin-3-O-β-D-glucoside + 1-O-malyl-β-D-glucose => cyanidin 3-O-(6"-O-malyl-β-D-glucoside) + D-glucopyranose
   catalysed by: anthocyanidin 3-O-glucoside-6"-O-malyltransferase
3. 1-O-malyl-β-D-glucose + delphinidin-3-O-β-D-glucoside => D-glucopyranose + delphinidin 3-O-(6"-O-malyl-β-D-glucoside)
   catalysed by: anthocyanidin 3-O-glucoside-6"-O-malyltransferase
